1,4,5,10,13-pentahydroxy-delta2,3-protoilludene (cpd31459) in ModelSEED biochemistry

formula C15H24O5, charge 0, mass 284.352; SMILES CC1(C)C[C@@]2(O)C=C(CO)[C@]3(O)[C@H](O)C[C@]3(C)[C@H]2[C@H]1O; InChIKey LQKHQNLULMMOOE-SCHIXGKNSA-N

MetaCyc CPD-20190

Consumed in:
- Acetyl-CoA + 3 H+ + 3 Malonyl-CoA + 1,4,5,10,13-pentahydroxy-delta2,3-protoilludene => H2O + 4 CoA + 3 CO2 + melledonol (rxn43427, EC 2.3.1.M46)
- 1,4,5,10,13-pentahydroxy-delta2,3-protoilludene + orsellinoyl-[pks] <=> Polyketide-ACP-Proteins + melledonol (rxn59680)